# Threonine synthase (thrC, PA3735); also called TS

Organism: Pseudomonas aeruginosa PAO1
General function: Involved in catalytic activity
Specific function: Catalyzes the gamma-elimination of phosphate from L- phosphohomoserine and the beta-addition of water to produce L- threonine. To a lesser extent, is able to slowly catalyze the deamination of L-threonine into alpha-ketobutyrate and that of L- serine and 3-chloroalanine into pyruvate. Is also able to rapidly convert vinylglycine to threonine, which proves that the pyridoxal p-quinonoid of vinylglycine is an intermediate in the TS reaction

## Pathways
Glycine, serine and threonine metabolism (pae00260); Metabolic pathways (pae01100); Microbial metabolism in diverse environments (pae01120); Vitamin B6 metabolism (pae00750)

## Metabolites
4-Hydroxy-L-threonine; Inorganic phosphate; L-Threonine; O-Phospho-4-hydroxy-L-threonine; O-Phosphohomoserine; Phosphate; Water

## Gene Ontology
Function: binding; carbon-oxygen lyase activity; carbon-oxygen lyase activity, acting on phosphates; catalytic activity; cofactor binding; lyase activity; pyridoxal phosphate binding; threonine synthase activity
Process: aspartate family amino acid metabolic process; cellular amino acid and derivative metabolic process; cellular amino acid metabolic process; cellular metabolic process; metabolic process; threonine biosynthetic process; threonine metabolic process